MNXR182422: RXN-6883.c.plantexp.CPD-9957_Oxidized-Ferroproteins_Reduced-Ferroproteins_UBIQUINONE-9

Reaction: ubiquinol-9 (MNXM1094084) + Oxidized-Ferroproteins (MNXM588582) = ubiquinone-9 (MNXM1363635) + Reduced-Ferroproteins (MNXM681092)
Not balanced or not checked.
EC numbers: 1.-.-.-

The same reaction in each source database:
- ModelSEED rxn37629 (RXN-6883.c.plantexp.CPD-9957_Oxidized-Ferroproteins_Reduced-Ferroproteins_UBIQUINONE-9): ubiquinol(9) + Oxidized-Ferroproteins = 2 H+ + Ubiquinone-9 + Reduced-Ferroproteins
